MNXR122887: reaction in the MetaNetX namespace

Reaction: 3-amino-5-hydroxybenzoyl-[rifamycin PKS] + malonyl-CoA + 2 (S)-methylmalonyl-CoA + 4 H(+) + NADPH = tetraketide-[rifamycin PKS] + 3 CO2 + NADP(+) + 3 CoA
Mass and charge balanced.
Compounds:
- 3-amino-5-hydroxybenzoyl-[rifamycin PKS] (MNXM1089667; metacycM:Amino-Hydroxybenzoyl-Rifamycin-PKS), C21H30N4O10PS*2, charge -1, SMILES [*]N[C@@H](COP(=O)([O-])OCC(C)(C)[C@@H](O)C(=O)NCCC(=O)NCCSC(=O)C1=CC(O)=CC(N)=C1)C([*])=O
- malonyl-CoA (MNXM1106093; chebi:57384), C24H33N7O19P3S, charge -5, SMILES CC(C)(COP(=O)([O-])OP(=O)([O-])OC[C@H]1O[C@@H](N2C=NC3=C2N=CN=C3N)[C@H](O)[C@@H]1OP(=O)([O-])[O-])[C@@H](O)C(=O)NCCC(=O)NCCSC(=O)CC(=O)[O-]
- (S)-methylmalonyl-CoA (MNXM1107904; chebi:57327), C25H35N7O19P3S, charge -5, SMILES C[C@@H](C(=O)[O-])C(=O)SCCNC(=O)CCNC(=O)[C@H](O)C(C)(C)COP(=O)([O-])OP(=O)([O-])OC[C@H]1O[C@@H](N2C=NC3=C2N=CN=C3N)[C@H](O)[C@@H]1OP(=O)([O-])[O-]
- H(+) (MNXM1; mnx:PROTON), H, charge 1, SMILES [H+]
- NADPH (MNXM738702; chebi:57783), C21H26N7O17P3, charge -4, SMILES NC(=O)C1=CN([C@@H]2O[C@H](COP(=O)([O-])OP(=O)([O-])OC[C@H]3O[C@@H](N4C=NC5=C4N=CN=C5N)[C@H](OP(=O)([O-])[O-])[C@@H]3O)[C@@H](O)[C@H]2O)C=CC1
- tetraketide-[rifamycin PKS] (MNXM12893; metacycM:Rifamycin-Tetraketide-Acps), C29H42N4O13PS*2, charge -1, SMILES [*]N[C@@H](COP(=O)([O-])OCC(C)(C)[C@@H](O)C(=O)NCCC(=O)NCCSC(=O)C(C)C(=O)CC(=O)C(C)C(O)C1=CC(O)=CC(N)=C1)C([*])=O
- CO2 (MNXM13; chebi:16526), CO2, charge 0, SMILES O=C=O
- NADP(+) (MNXM5; chebi:58349), C21H25N7O17P3, charge -3, SMILES NC(=O)C1=CC=C[N+]([C@@H]2O[C@H](COP(=O)([O-])OP(=O)([O-])OC[C@H]3O[C@@H](N4C=NC5=C4N=CN=C5N)[C@H](OP(=O)([O-])[O-])[C@@H]3O)[C@@H](O)[C@H]2O)=C1
- CoA (MNXM727276; chebi:57287), C21H32N7O16P3S, charge -4, SMILES CC(C)(COP(=O)([O-])OP(=O)([O-])OC[C@H]1O[C@@H](N2C=NC3=C2N=CN=C3N)[C@H](O)[C@@H]1OP(=O)([O-])[O-])[C@@H](O)C(=O)NCCC(=O)NCCS
EC numbers: 2.3.1

The same reaction in each source database:
- MetaCyc RXN-9594: 3-amino-5-hydroxybenzoyl-[rifamycin PKS] + 2 (S)-methylmalonyl-CoA + malonyl-CoA + NADPH + 4 H+ => tetraketide-[rifamycin PKS] + 3 coenzyme A + NADP+ + 3 CO2
